dGMP + chloride + 2-oxoglutarate + O2 + H(+) = 2'-Cl-dGMP + succinate + CO2 + H2O
Rhea reaction RHEA:81835

Left side:
- dGMP [2'-deoxyguanosine 5'-monophosphate(2−)]: CHEBI:57673; formula C10H12N5O7P, charge -2; SMILES Nc1nc2c(ncn2[C@H]2C[C@H](O)[C@@H](COP(=O)([O-])[O-])O2)c(=O)[nH]1
- chloride: CHEBI:17996; formula Cl, charge -1; SMILES [Cl-]
- 2-oxoglutarate [2-oxoglutarate(2−)]: CHEBI:16810; formula C5H4O5, charge -2; SMILES O=C([O-])CCC(=O)C(=O)[O-]
- O2 [dioxygen]: CHEBI:15379; formula O2, charge 0; SMILES O=O
- H(+) [hydron]: CHEBI:15378; formula H, charge 1; SMILES [H+]
Right side:
- 2'-Cl-dGMP [2'-chloro-deoxyguanosine 5'-monophosphate(2−)]: CHEBI:231722; formula C10H11ClN5O7P, charge -2; SMILES Nc1nc2c(ncn2[C@@H]2O[C@H](COP(=O)([O-])[O-])[C@@H](O)[C@H]2Cl)c(=O)[nH]1
- succinate [succinate(2−)]: CHEBI:30031; formula C4H4O4, charge -2; SMILES O=C([O-])CCC(=O)[O-]
- CO2 [carbon dioxide]: CHEBI:16526; formula CO2, charge 0; SMILES O=C=O
- H2O [water]: CHEBI:15377; formula H2O, charge 0; SMILES O
Reaction SMILES (left to right): NC1=NC2=C(N=CN2[C@H]2C[C@H](O)[C@@H](COP(=O)([O-])[O-])O2)C(=O)N1.[Cl-].O=C([O-])CCC(=O)C(=O)[O-].O=O.[H+]>>NC1=NC2=C(N=CN2[C@@H]2O[C@H](COP(=O)([O-])[O-])[C@@H](O)[C@H]2Cl)C(=O)N1.O=C([O-])CCC(=O)[O-].O=C=O.[H]O[H]
Status: approved, chemically balanced.

Literature: PMID:38898020
